Pathway figure: Schematic representation of integrated PR activation
Paper: Progestin Receptor Subtypes in the Brain: The Known and the Unknown. Shaila Mani. Endocrinology. 2008 Jun;149(6):2750-2756. PMC2408817, F2
Automatic matches of the figure's words to Homo sapiens gene names (unchecked): MED20, HSP90B2P, PRTN3, PRDX6, SYF2, IFIT1, PSMC1, CDKL2, CCDC91, H3P45, NTS

Caption: Schematic representation of integrated PR activation. Unliganded PR is present as an inactive complex associated with heat-shock proteins (HSP) and chaperone proteins (p29, p56). In the classical ligand-dependent pathway, P and other progestins bind to the PR, resulting in conformational change, dissociation of HSP and chaperone proteins, dimerization of the receptor, and binding to the hormone response element (HRE) in the target DNA. The P-induced conformational change facilitates the recruitment of cofactors and other general transcription factors (GTFs) to the promoter, producing a transcriptionally active complex that can direct gene transcription. Compounds such as cyclic nucleotides, neurotransmitters (NTs), growth factors (GFs), neurosteroids, and other environmental signals can activate second messengers and protein kinase pathways to activate PR and/or coactivators in a ligand-independent manner. Depending upon the activating stimulus, PRs can dimerize as homodimers (A:A, B:B) or heterodimers (A:B) and upon binding to HRE can recruit distinct sets of coactivators, leading to transcriptional activation of distinct subsets of genes.
